Olfr678 (MGI:MGI:3030512)
Organism: Mus musculus
Type: Gene Ontology causal activity model

Annotated activities:
- Or52e5 acts causally upstream of or within G protein-coupled receptor signaling pathway [PMID 14611657]
- Or52e5 acts causally upstream of or within sensory perception of smell [PMID 14611657]
- Or52e5 has olfactory receptor activity [PMID 14611657]
Other statements:
- Or52e5 (located in membrane) [PMID 14611657]